Enzyme: Deleted entry
EC 3.1.4.29
Class: Hydrolases > Acting on ester bonds > Phosphoric-diester hydrolases

[Comment]
- Deleted entry: oligodeoxyribonucleate exonuclease

[History]
- EC 3.1.4.29 created 1972, deleted 1978
